Organism: Homo sapiens
Location: Isoform 5:Cytoplasm
General function: Involved in calcium ion binding
Specific function: Isoform 5 may be involved in the exocytosis of zymogens by pancreatic acini

Associated metabolites:
Calcium

Gene Ontology:
Function: ion binding; cation binding; metal ion binding; binding; calcium ion binding

References:
PMID 14702039, PMID 15489334, PMID 16710414, PMID 16959974, PMID 16303743, PMID 9254016, PMID 17442889

Protein: 45 kDa calcium-binding protein (gene SDF4, UniProt Q9BRK5, HMDBP07488, locus 1p36.33); also called Cab45, SDF-4, Stromal cell-derived factor 4